Soyasapogenol B (cpd05876) in ModelSEED biochemistry

formula C30H50O3, charge 0, mass 458.0; SMILES CC1(C)C[C@@H](O)[C@]2(C)CC[C@]3(C)C(=CC[C@@H]4[C@@]5(C)CC[C@H](O)[C@](C)(CO)[C@@H]5CC[C@]43C)[C@@H]2C1; InChIKey YOQAQNKGFOLRGT-UXXABWCISA-N

Synonyms: (3beta,22beta)-olean-12-ene-3,22,24-triol; 24-Hydroxysophoradiol; 24-hydroxysophoradiol; soyasapogenol-B

KEGG C08980; MetaCyc CPD-7610; ChEBI 9209

Formed in:
- O2 + beta-Amyrin => Soyasapogenol B (rxn04362)
- O2 + AH2 + Sophoradiol <=> H2O + Soyasapogenol B + A (rxn16447, EC 1.14.99.43)
- O2 + Sophoradiol + Donor-H2 <=> H2O + Soyasapogenol B + Acceptor (rxn24601, EC 1.14.99.43)
- NADPH + O2 + H+ + 24-Hydroxy-beta-amyrin => H2O + NADP + Soyasapogenol B (rxn24602, EC 1.14.13.-)
- O2 + 24-Hydroxy-beta-amyrin + Reduced flavin <=> H2O + H+ + Soyasapogenol B + Flavin (rxn46352)
- O2 + Sophoradiol + Reduced flavin <=> H2O + H+ + Soyasapogenol B + Flavin (rxn48465)
- O2 + Sophoradiol + reduced [NADPH--hemoprotein reductase] <=> H2O + H+ + Soyasapogenol B + oxidized [NADPH--hemoprotein reductase] (rxn49988)
Consumed in:
- Soyasapogenol B + beta-Fabatriose <=> H2O + Soyasaponin I (rxn04361)
- Soyasapogenol B => Soyasaponin I (rxn12011)
- UDPglucuronate + Soyasapogenol B <=> UDP + H+ + Soyasapogenol B 3-O-D-glucuronide (rxn16480, EC 2.4.1.262)
- UDPglucuronate + Soyasapogenol B <=> UDP + H+ + soyasapogenol B-3-O-beta-glucuronide (rxn24603, EC 2.4.1.262)
- Soyasapogenol B + UDP-GLUCOSE <=> UDP + Soyasapogenol-B-Monoglucosides (rxn25320, EC 2.4.1.-)
- UDP-glucose + Soyasapogenol B <=> UDP + H+ + 3-Glc-soyasapogenol B (rxn37399, EC 2.4.1.-)
- UDP-glucose + Soyasapogenol B <=> UDP + H+ + 22-Glc-soyasapogenol B (rxn37400, EC 2.4.1.-)
- UDP-glucose + Soyasapogenol B <=> UDP + H+ + 23-Glc-soyasapogenol B (rxn37401, EC 2.4.1.-)